Possible Homo sapiens genes, matched automatically to the figure's text: POMT2, POMT1, POMGNT1

Caption: Summary of biosynthetic pathway for O-mannosyl glycans on α dystroglycan in mammals. Only steps 1 and 2 are unique to α–dystroglycan glycosylation. The 1st step requires the coexpression of protein-O-mannosyltransferase 1 (POMT1) and protein-O-mannosyltransferase 2 (POMT2). Step 2 requires protein O-linked mannose β1,2-N-acetylglucosaminyltransferase 1 (POMGnT1). The 3rd and 4th steps, which synthesize β1,4-linked galactose and α2,3-linked sialic acid, are found on multiple types of N- and O-linked glycoproteins.
Paper: The Congenital Muscular Dystrophies: Recent Advances and Molecular Insights. Jerry R. Mendell, et al. Pediatr Dev Pathol. ;9(6):427-443. PMC2855646, Figure 7
Pathway figure: Summary of biosynthetic pathway for O-mannosyl glycans on A dystroglycan in mammals
